Possible Homo sapiens genes, matched automatically to the figure's text: MAVS, TRAF3, IRF7, IRF3

Caption: The alternative splicing and immune function of RLRs-mediated signaling pathways in response to viral infection in teleost fish. RIG-I, MDA5, LGP2, MAVS, MITA, TBK1, IRF3 and IFN1 undergo alternative splicing. RIG-Ia functions as an enhancer in the RIG-Ib/MAVS-mediated signaling pathway, MDA5b as an enhancer in the MDA5a/MAVS-mediated signaling pathway, LGP2b as a negative regulator for LGP2a-elicited antiviral signaling. MAVS_tv1 cooperates with RIG-Ib in a positive feedback loop and enhances RIG-Ib-mediated antiviral signaling, whereas MAVS_tv2 synergizes with MDA5a and enhances MAVS_tv2-mediated antiviral signaling. MAVS_tv2 may also function as a negative regulator of IFN1 by targeting IRF7. The function of those splicing isoforms of MITA, TBK1 and IRF3 is still unclear at present, and need to be further investigated, which were indicated by the arrows with “?”. Importantly, fish possess a functional intracellular IFN system. The cross-regulation among excellular and intracellular IFN system function as a positive feedback loop in RLRs-MAVS signaling pathways. In the signaling schematics, the signaling pathways mediated by splicing isoforms are marked with red arrows, black arrows for normal form or wild type of PRRs signaling molecules, bidirectional arrows for the interaction between different PRRs signaling molecules. The broken arrow indicates that the direct interaction need to be confirmed.
Paper: Alternative Pre-mRNA Splicing in Mammals and Teleost Fish: A Effective Strategy for the Regulation of Immune Responses Against Pathogen Infection. Ming Xian Chang, et al. Int J Mol Sci. 2017 Jul;18(7):1530. PMC5536018, Figure 4
Pathway figure: The alternative splicing and immune function of RLRs-mediated signaling pathways in response to viral infection in teleost fish
